ATP synthase subunit a (UniProt Q85E92, BMDBP00754)

Organism: Bos taurus
Type: enzyme
General function: Energy production and conversion

Associated metabolites:
Hydrogen